Reaction: caffeoyl-CoA:isocitrate 3-O-(3,4-dihydroxycinnamoyl)transferase
KEGG reaction R01946

Equation:
Caffeoyl-CoA + Isocitrate <=> CoA + 2-Caffeoylisocitrate

Compounds:
CoA (C00010, C21H36N7O16P3S)
Isocitrate (C00311, C6H8O7)
Caffeoyl-CoA (C00323, C30H42N7O19P3S)
2-Caffeoylisocitrate (C02927, C15H14O10)

Substrate-product pairs:
CoA / Caffeoyl-CoA (RC00004)
Isocitrate / 2-Caffeoylisocitrate (RC00037)

Enzymes:
isocitrate O-dihydroxycinnamoyltransferase (EC 2.3.1.126)

Cross-references:
RHEA: 20759
